2-Deoxyinosose (cpd17399) in ModelSEED biochemistry

formula C6H10O5, charge 0; SMILES O=C1C[C@@H](O)[C@H](O)[C@@H](O)[C@@H]1O; InChIKey GZYCZKBRQBKGJW-FSZQNWAESA-N

Synonyms: (2S,3R,4S,5R)-2,3,4,5-tetrahydroxycyclohexanone; 2,3,4,5-tetrahydroxycyclohexanone; 2-Deoxy-L-scyllo-inosose; 2-Deoxy-scyllo-inosose; 2-deoxy-L-scyllo-inosose; 2-deoxy-scyllo-inosose; 2L-(2,4/3,5)-2,3,4,5-tetrahydroxycyclohexan-1-one

KEGG C17209; MetaCyc CPD-14120; ChEBI 64796

Formed in:
- D-glucose-6-phosphate => Phosphate + 2-Deoxyinosose (rxn14008, EC 4.2.3.-, 4.2.3.124)
- alpha-D-Glucose 6-phosphate => Phosphate + 2-Deoxyinosose (rxn15771, EC 4.2.3.-)
- beta-D-Glucose 6-phosphate => Phosphate + 2-Deoxyinosose (rxn15772, EC 4.2.3.-)
Consumed in:
- L-Glutamine + 2-Deoxyinosose <=> 2-Oxoglutaramate + 2-Deoxy-scyllo-inosamine (rxn15844, EC 2.6.1.-, 2.6.1.100)